Tnpo1: innate immunity interactions
Curated in InnateDB. Organism: Mus musculus.

- Complex of 9 interactors (physical association). pull down, B cell, B-lymphoma cell line, PMID 21186367
- Eed interacts with Tnpo1 (physical association). coimmunoprecipitation, stem cell, embryo, PMID 24457600; affinity chromatography technology, PMID 24457600